Reaction: O-Succinyl-L-homoserine + Sulfide <-> Succinate + L-Homocysteine (SABIO-RK)
Pathways: Cysteine and methionine metabolism; Metabolic pathways; Sulfur metabolism
KEGG Reaction: R01288